Pathway figure: Proposed pathway for muscarinic targeting by i-Extract and promotion of dendrite growth
Paper: M1 muscarinic receptor is a key target of neuroprotection, neuroregeneration and memory recovery by i-Extract from Withania somnifera. Arpita Konar, et al. Sci Rep. 2019;9:13990. PMC6769020, Figure 7
Candidate Homo sapiens genes, from OCR of the figure and alias matching: FGFR3, L1CAM, MAP2

Caption: Proposed pathway for muscarinic targeting by i-Extract and promotion of dendrite growth. (A) Normal acetylcholine stimulation of dendritic outgrowth and memory. Acetylcholine (Ach) binds to M1 receptors in a stimulatory fashion. Downstream signaling upregulates KLK8 production. KLK8 cleaves L1CAM. Mature L1CAM drives preferential expression of MAP2c, which stimulates dendritic growth and normal memory. (B) Scopolamine disruption. Scopolamine inhibition of M1 receptor signaling disrupts dendritic health and memory through inhibition of KLK8 production. (C) i-Extract neuroprotection. i-Extract can exclude scopolamine, but beyond this, it stimulates activity of the M1 receptor in some fashion, either through acting agonistically on Ach binding or a more direct mechanism of i-E components. This stimulation then associates with increased expression of synaptic proteins like KLK8. KLK8 cleaves L1CAM, which enhances specific production of MAP2c, thus enhancing dendrite growth.
